Biotin biosynthesis in Bacillus amyloliquefaciens (Bacillus velezensis)

Class: Cofactor biosynthesis

Sub-pathway: biotin from 7,8-diaminononanoate
Step 2 of 2: Biotin synthase, gene bioB, UniProt Q70JZ1, EC 2.8.1.6
  (4R,5S)-dethiobiotin + (sulfur carrier)-SH + 2 reduced [2Fe-2S]-[ferredoxin] + 2 S-adenosyl-L-methionine = (sulfur carrier)-H + biotin + 2 5'-deoxyadenosine + 2 L-methionine + 2 oxidized [2Fe-2S]-[ferredoxin] [RHEA:22060]
  Cofactors: [4Fe-4S] cluster, [2Fe-2S] cluster
  Function: Catalyzes the conversion of dethiobiotin (DTB) to biotin by the insertion of a sulfur atom into dethiobiotin via a radical-based mechanism.
  Evidence for the pathway: by sequence model
